Automatic matches of the figure's words to Homo sapiens gene names (unchecked): ATG12, RIGI, NOD2, ATG16L1, MTOR, TRAF6, NLRP3, AIM2, IL1B, LAP, HMGB1
Automatic matches of the figure's words to Mus musculus gene names (unchecked): Atg12, Rigi, Nod2, Atg16l1, Mtor, Traf6, Nlrp3, Aim2, Tlr7, Tlr8, Hmgb1

Caption: a | The role of autophagy in the elimination of microorganisms is shown. An incoming microorganism can induce autophagy by competing for nutrients or by stimulating innate immune receptors, such as Toll-like receptors (TLRs). When the microorganism is taken up by phagocytosis and remains in an intact vacuole, an autophagic process termed LC3-associated phagocytosis (LAP) can promote the maturation of autophagosomes into autolysosomes. Xenophagy of pathogens that enter the cytosol can be initiated by sequestosome 1-like receptors (SLRs) or other mechanisms, including nucleotide-binding oligomerization domain-containing protein 2 (NOD2)–autophagy-related protein 16-like 1 (ATG16L1) interactions. b Several examples of the role of autophagy in the control of pro-inflammatory signalling (see also ) are shown. Failure to remove SLRs by autophagy can increase the levels of these receptors and the levels of pro-inflammatory signalling. Autophagy can deliver cytoplasmic pathogen-associated molecular patterns (PAMPs) to endocytic TLRs and can stimulate their activity. NOD-like receptors (NLRs; such as NLRP3 (NOD-, LRR- and pyrin domain-containing protein 3)) and RIG-I-like receptors (RLRs; such as absent in melanoma 2 (AIM2)) show complex positive and negative co-regulation with autophagy: the ATG5–ATG12 complex inhibits retinoic acid-inducible gene I (RIG-I) signalling, and autophagy limits inflammasome activation by removing damaged mitochondria, which then release the inflammasome activators reactive oxygen species (ROS) and mitochondrial DNA. c The role of autophagy in adaptive immunity is shown. Autophagy can increase the MHC class II presentation of cytoplasmic antigens, including self or viral antigens, as well as promoting the citrullination of antigens. LAP can enhance the processing of particulate antigens for MHC class II presentation. NOD2 enhances autophagic antigen presentation. Autophagy may directly or indirectly affect MHC class I presentation by competing with the proteasome for substrates, by influencing the peptidome pools through the control of levels of components of microRNA (miRNA) machinery (for example, argonaute (AGO) and DICER), or by supporting unconventional MHC class I presentation. In addition, autophagy affects the self-renewal of haematopoietic stem cells (HSCs), B1 cell development, plasma cell survival and IgG secretion. Autophagy affects T cell survival following T cell receptor (TCR) activation, and it destabilizes the immunological synapse. It also controls innate immune cell (such as macrophage) signalling through the release of interleukin-1α _(IL-1α)_ _and IL-1β, which influence the polarization of T cells into T helper 17 (TH17) cells. Autophagy also affects naive T cell repertoire selection in the thymus and the survival and function of maturing T cells by removing the mitochondria and endoplasmic reticulum (ER), thus ensuring calcium homeostasis. d The role of autophagy in the secretion of immune mediators is shown. Autophagy affects the quality of regulated secretion from pre-stored granules. Autophagy affects the quality and the quantity of the output of the constitutive secretory pathway (which is the conventional pathway of protein secretion via the ER, the Golgi apparatus and the plasma membrane). Autophagy supports a form of unconventional secretion that captures cytoplasmic proteins for extracellular release. Note that secretory protein cargo in the regulated and constitutive secretory pathways contains conventional leader peptides for co-translational import into the ER lumen, whereas protein cargo that enters the unconventional secretory pathway lacks leader peptides and does not enter the ER. Dashed arrow indicates that this pathway remains to be defined. DAMPs, damage-associated molecular patterns; HMGB1, high-mobility group protein; IPS1, IFNβ _promoter stimulator protein 1; mtDNA, mitochondrial DNA; mTOR, mammalian target of rapamycin; NOX2, NADPH oxidase 2; PRRs, pattern recognition receptors; ssRNA, single-stranded RNA; TRAF6, TNF receptor-associated factor 6.
Paper: Autophagy in infection, inflammation, and immunity. Vojo Deretic, et al. Nat Rev Immunol. ;13(10):722-737. PMC5340150, F1
Pathway figure: Autophagy in infection, inflammation, and immunity
